Phlorhizin
Oryctolagus cuniculus, Comparative Toxicogenomics Database, MeSH D010695

Phlorhizin binds to protein:
- SLC5A1 (PMID 15081894)

Phlorhizin results in increased stability of protein:
- SLC5A1 (PMID 15081894)
